Drug: Valaciclovir hydrochloride hydrate (JAN)
KEGG drug D10518
Also called: Valacyclovir hydrochloride hydrate; Valaciclovir (TN)

Properties
  Formula: C13H20N6O4. HCl. xH2O

Efficacy
  Antiviral, DNA polymerase inhibitor

Targets
  Herpesvirus DNA polymerase

Pathways of the targets
  Viral replication (ko03240)

Class
  Antiviral
  DG02840  Anti-herpesvirus agent

Classification
  Anatomical Therapeutic Chemical (ATC) classification > J ANTIINFECTIVES FOR SYSTEMIC USE > J05 ANTIVIRALS FOR SYSTEMIC USE > J05A DIRECT ACTING ANTIVIRALS > J05AB Nucleosides and nucleotides excl. reverse transcriptase inhibitors > J05AB11 Valaciclovir
  USP drug classification > Antivirals > Antiherpetic Agents > Valacyclovir
  Therapeutic category of drugs in Japan > 6  Agents against pathologic organisms and parasites > 62  Chemotherapeutics > 625  Antivirals > 6250  Antivirals
  Drug groups > Antiviral > DG02840  Anti-herpesvirus agent > DG00647  Valaciclovir
  Antimicrobials > Antivirals > Genome replication inhibitor > Herpesvirus DNA polymerase inhibitor

Comment
  Active form of prodrug: Acyclovir
  Therapeutic category: 6250
  ATC code: J05AB11
  Chemical structure group: DG00647
  Product (DG00647): D00398<JP/US> D10518<JP/US>

Cross-references
  PubChem: 172232611
